methylerythritol phosphate pathway I

Organism: Arabidopsis thaliana
Source: AraCyc PMN 17

Steps:
1. H+ + pyruvate + D-glyceraldehyde 3-phosphate => 1-deoxy-D-xylulose 5-phosphate + CO2 (EC 2.2.1.7)
   enzyme: 1-deoxy-D-xylulose-5-phosphate synthase, encoded by AT5G11380, AT3G21500
   enzyme: 1-deoxy-D-xylulose 5-phosphate synthase, encoded by CLA1 (AT4G15560); evidence: PMID 10982425. Note: The Arabidopsis thaliana CLA1 gene was heterologously expressed in E. coli as a fusion protein (GST-CLA1). The fusion protein was tested for its ability to catalyze the formation of 1-deoxy-D-xylulose 5-phosphate (DXP) in the presence of pyruvate and glyceraldehyde-3-phosphate and thereby confirmed the DXP synthase activity of the protein [PMID 10982425]. Additionally, the mutant plants cla1-1 display an albino phenotype (no chlorophyll production) which can be partially rescued by the supplementation of synthetic, non-phosphorylated DX (1-deoxy-D-xylulose) in the growth medium [PMID 10982425].
2. 1-deoxy-D-xylulose 5-phosphate + NADPH + H+ <=> 2-C-methyl-D-erythritol 4-phosphate + NADP+ (EC 1.1.1.267)
   enzyme: 1-deoxy-D-xylulose 5-phosphate reductoisomerase, encoded by DXR (AT5G62790); located in chloroplast; evidence: PMID 0012177470. Note: The Arabidopsis thaliana DXR gene was heterologously expressed in an E. coli lethal mutant defective in the dxr gene and shown to rescue the mutant phenotype [PMID 12177470]. Rescue was achieved with two truncated version of the Arabidopsis DXR gene: a long version missing some of the N-terminal region (residues 55-477) and a shorter version missing the entire N-terminal region (residue 81-477) [PMID 12177470]. Importantly however, the longer version led to a more vigorous growth of the rescued cells, demonstrating that the N-terminal proline-rich region (residues 57-80) contains elements that are important for activity or stability of the protein when expressed in E. coli.
3. H+ + 2-C-methyl-D-erythritol 4-phosphate + CTP => 4-(cytidine 5'-diphospho)-2-C-methyl-D-erythritol + pyrophosphate (EC 2.7.7.60)
   enzyme: 4-diphosphocytidyl-2C-methyl-D-erythritol synthase, encoded by MCT (AT2G02500); activated by Mn2+, Mg2+, Co2+, Ni2+, Ca2+; evidence: PMID 10841550. Note: The Arabidopsis thaliana MCT gene was heterologously expressed in E. coli. The recombinant protein was purified to homogeneity and shown to catalyze the transfer of a cytidyl phosphate group to 2C-methyl-D-erythritol 4-phosphate, a function also known as 4-diphosphocytidyl-2C-methyl-D-erythritol synthase activity [PMID 10841550]. The enzyme was shown to be able to use several nucleotide triphosphates as substrates although CTP was by far the best substrate. Additionally, the recombinant enzyme demonstrated an absolute requirement for divalent cations (Mg2+ resulted in the highest activity) [PMID 10841550].
   enzyme: 2-C-methyl-D-erythritol 4-phosphate cytidylyltransferase, encoded by AT2G02497
4. 4-(cytidine 5'-diphospho)-2-C-methyl-D-erythritol + ATP => H+ + 2-phospho-4-(cytidine 5'-diphospho)-2-C-methyl-D-erythritol + ADP (EC 2.7.1.148)
   enzyme: 4-(cytidine 5'-diphospho)-2-C-methyl-D-erythritol kinase, encoded by AT2G26930; located in chloroplast; evidence: PMID 18948055, 18236010. Note: AT2G26930 is predicted to encode a protein that functions as a 4-(cytidine 5'-diphospho)-2-C-methyl-D-erythritol kinase (CMK) in the methylerythritol phosphate pathway I (MEP). Mutations that disrupt the CMK/IspE gene cause an albino lethal phenotype in ispE-1 mutants. Photosynthetic pigments are almost undetectable in these mutants and they completely lack thylakoid membranes. [PMID 18236010]. The putative transit peptide of this protein is able to target GFP to the choloroplast, consistent with the localization of other enzymes involved in the MEP pathway [PMID 18236010].
5. 2-phospho-4-(cytidine 5'-diphospho)-2-C-methyl-D-erythritol => 2-C-methyl-D-erythritol-2,4-cyclopyrophosphate + CMP (EC 4.6.1.12)
   enzyme: 2C-methyl-D-erythritol 2,4-cyclodiphosphate synthase, encoded by IspF (AT1G63970); evidence: PMID 16231155. Note: The Arabidopsis thaliana IspF gene was heterologously expressed in an E. coli lethal mutant defective in the ispF gene and shown to rescue the mutant phenotype [PMID 16231155]. Seedlings defective in the Arabidopsis gene display an albino phenotype containing less than 1% and about 2% of the wildtype chlorophylls and carotenoids content, respectively.
6. 2-C-methyl-D-erythritol-2,4-cyclopyrophosphate + a reduced flavodoxin => (E)-4-hydroxy-3-methylbut-2-en-1-yl pyrophosphate + an oxidized flavodoxin + H2O + H+ (EC 1.17.7.3)
   no enzyme is linked to this step in the database
7. (E)-4-hydroxy-3-methylbut-2-en-1-yl pyrophosphate + a reduced flavodoxin => isopentenyl pyrophosphate + an oxidized flavodoxin + H2O (EC 1.17.7.4)
   no enzyme is linked to this step in the database
8. isopentenyl pyrophosphate <=> prenyl pyrophosphate (EC 5.3.3.2)
   enzyme: isopentenyl-diphosphate delta-isomerase, encoded by IPP2 (AT3G02780); evidence: PMID 9484444, 18303110. Note: The Arabidopsis thaliana IPP2 gene was heterologously expressed in E. coli. Clarified crude extracts containing IPP2 were shown to possess isopentenyl diphosphate (IPP) isomerase activity, well above background levels [PMID 9484444]. This enzyme allows for the interconversion of IPP with dimethylallyldiphosphate (DMAPP). There is genetic evidence that this protein functions in the mevalonate pathway I (eukaryotes and bacteria) but not the MEP biosynthetic pathway [PMID 18303110].
   enzyme: isopentenyl diphosphate isomerase, encoded by IPP2 (AT3G02780); evidence: PMID 9484444, 18303110. Note: The Arabidopsis thaliana IPP2 gene was heterologously expressed in E. coli. Clarified crude extracts containing IPP2 were shown to possess isopentenyl diphosphate (IPP) isomerase activity, well above background levels [PMID 9484444]. This enzyme allows for the interconversion of IPP with dimethylallyldiphosphate (DMAPP). There is genetic evidence that this protein functions in the mevalonate pathway I (eukaryotes and bacteria) but not the MEP biosynthetic pathway [PMID 18303110].
   enzyme: isopentenyl-diphosphate delta-isomerase, encoded by IPP1 (AT5G16440); evidence: PMID 9484444, 18303110. Note: The Arabidopsis thaliana IPP1 gene was heterologously expressed in E. coli. Clarified crude extracts containing IPP1 were shown to possess isopentenyl diphosphate (IPP) isomerase activity, well above background levels [PMID 9484444]. This enzyme allows for the interconversion of IPP with dimethylallyldiphosphate (DMAPP). There is genetic evidence that this protein functions in the mevalonate pathway I (eukaryotes and bacteria) but not the MEP biosynthetic pathway [PMID 18303110].
   enzyme: isopentenyl diphosphate isomerase, encoded by IPP1 (AT5G16440); evidence: PMID 9484444, 18303110. Note: The Arabidopsis thaliana IPP1 gene was heterologously expressed in E. coli. Clarified crude extracts containing IPP1 were shown to possess isopentenyl diphosphate (IPP) isomerase activity, well above background levels [PMID 9484444]. This enzyme allows for the interconversion of IPP with dimethylallyldiphosphate (DMAPP). There is genetic evidence that this protein functions in the mevalonate pathway I (eukaryotes and bacteria) but not the MEP biosynthetic pathway [PMID 18303110].
9. (E)-4-hydroxy-3-methylbut-2-en-1-yl pyrophosphate + a reduced flavodoxin => prenyl pyrophosphate + an oxidized flavodoxin + H2O (EC 1.17.7.4)
   no enzyme is linked to this step in the database
   follows step 6

Genes (13): DXPS3, DXPS1, CLA1, DXR, ISPD, AT2G02497, CDPMEK, ISPF, IPP2, IPP1, HDR, NUDT3, FdC1

Identifier: NONMEVIPP-PWY
Pathway class: Methylerythritol Phosphate Pathways
Part of: superpathway of geranylgeranyl pyrophosphate biosynthesis II (via MEP)
Linked pathways: prenyl pyrophosphate -> geranyl pyrophosphate biosynthesis; isopentenyl pyrophosphate -> geranyl pyrophosphate biosynthesis -> Polyprenyl Biosynthesis
References: PMID 11078528, 15473867, 20660776, 12198182, 11675382

Summary:
Supporting evidence for this pathway in Arabidopsis thaliana col: This pathway is on the list of Ubiquitous Plant Pathways (UPP) that was generated for the COMET project, which includes pathways that are thought to be present in all or most land plants. All UPP pathways are automatically imported into databases regardless of Pathologic predictions. Summary from MetaCyc: General Background The biosynthesis of isopentenyl pyrophosphate (isopentenyl pyrophosphate, IPP) can occur via two distinct routes: the mevalonate pathway (MVA pathway) and the methylerythritol phosphate pathway (MEP pathway, this pathway) [PMID 11078528]. In the former, IPP is synthesized from the condensation of three acetyl-CoA molecules; in the MEP pathway IPP is synthesized via the condensation of pyruvate and D-glyceraldehyde 3-phosphate. For many years, the MVA pathway was considered to be the sole source of IPP in all living organisms. However, several inconsistencies led to the discovery of the MEP pathway in bacteria and plants. In plants the MVA pathway is located in the cytosol whilst the MEP pathway is found in plastids. The MEP pathway is present in most eubacteria, unicellular green algae, the chloroplasts of phototrophic organisms and some unicellular eukaryotes related to photosynthetic phyla, such as the Plasmodium parasites [PMID 15473867]. About This Pathway 3-Methylbut-3-en-1-yl diphosphate (IPP) and its isomer prenyl pyrophosphate (DMAPP) are the fundamental units in isoprenoid biosynthesis. Both are produced from D-glyceraldehyde 3-phosphate and pyruvate via this pathway. D-glyceraldehyde-3-phosphate and pyruvate are initially combined to yield 1-deoxy-D-xylulose 5-phosphate (DOXP). DOXP is then rearranged and reduced to generate the pathway's namesake compound, 2-C-methyl-D-erythritol 4-phosphate (MEP). Interestingly, two rather different enzymes, that share no sequence homology, are able to catalyze this reaction - the DXR enzymes, and the DRL (DXR-like) enzymes [PMID 20660776]. In the third reaction MEP is converted into 4-(cytidine 5'-diphospho)-2-C-methyl-D-erythritol, which is subsequently phosphorylated at the 2 position hydroxy group, yielding 2-phospho-4-(cytidine 5'-diphospho)-2-C-methyl-D-erythritol. This product is then converted into 2-C-methyl-D-erythritol-2,4-cyclopyrophosphate. Subsequently, it is reduced to generate (E)-4-hydroxy-3-methylbut-2-en-1-yl pyrophosphate [PMID 12198182]. This diphosphate compound is converted by a single enzyme into a 5-6:1 ratio of IPP and DMAPP in the final step. In Escherichia coli this ratio is subsequently adjusted to 3:7 by isopentenyl diphosphate isomerase. IPP and DMAPP serve as the basic building blocks of polyisoprenoid biosynthesis. The difference between this pathway variant and the variant described in methylerythritol phosphate pathway II is the conversion of (E)-4-hydroxy-3-methylbut-2-en-1-yl pyrophosphate to 2-C-methyl-D-erythritol-2,4-cyclopyrophosphate. In this variant, that enzyme utilizes flavodoxin as the electron donor (EC 1.17.7.3), while in the other variant the enzyme utilizes ferredoxin (EC 1.17.7.1). This pathway, which is not present in humans, is involved in production of phosphate-containing antigens recognized by γ-δ T lymphocytes [PMID 11675382].
